# ribonucleoside-diphosphate reductase 2

Organism: Escherichia coli K-12

## Subunits
Ribonucleoside-diphosphate reductase 2 subunit alpha (nrdE, UniProt P39452), 2 copies, EC 1.17.4.1. Involved in oxidation-reduction process. Provides the precursors necessary for DNA synthesis. Catalyzes the biosynthesis of deoxyribonucleotides from the corresponding ribonucleotides. R1E contains the binding sites for both substrates and allosteric effectors and carries out the actual reduction of the ribonucleotide.
Ribonucleoside-diphosphate reductase 2 subunit beta (nrdF, UniProt P37146), 2 copies, EC 1.17.4.1. Involved in oxidoreductase activity. Provides the precursors necessary for DNA synthesis. Catalyzes the biosynthesis of deoxyribonucleotides from the corresponding ribonucleotides. R2F contains the tyrosyl radical required for catalysis.

## Reactions catalysed
Guanosine diphosphate + a reduced NrdH glutaredoxin-like protein => Water + an oxidized NrdH glutaredoxin-like protein + dGDP
Adenosine diphosphate + a reduced NrdH glutaredoxin-like protein => an oxidized NrdH glutaredoxin-like protein + Water + dADP
CDP + a reduced NrdH glutaredoxin-like protein => Water + dCDP + an oxidized NrdH glutaredoxin-like protein